A pathway curated in 88 organisms.

Members:
- O-phosphoserine sulfhydrylase (EC 2.5.1.113), 3 proteins: [CysO sulfur-carrier protein]-C-terminal-Gly-aminoethanethioate + O-phospho-L-serine + H(+) = [CysO sulfur-carrier protein]-Gly-NH-CH2-C(O)-S-L-Cys + phosphate
- Sulfur carrier protein CysO, 3 proteins
- CysO-cysteine peptidase (EC 3.13.1.6), 3 proteins: [CysO sulfur-carrier protein]-Gly-NH-CH2-C(O)-S-L-Cys + H2O = [CysO sulfur-carrier protein]-C-terminal Gly-Gly + L-cysteine + H(+)
- N-acetyl-S-(2-succino)cysteine lyase (EC 4.3.2.-), 2 proteins: N-acetyl-S-(2-succino)-L-cysteine = N-acetyl-L-cysteine + fumarate
- S-sulfocysteine synthase (EC 2.8.5.1, 2.5.1.65), 1 protein: O-phospho-L-serine + thiosulfate = S-sulfo-L-cysteine + phosphate; O-phospho-L-serine + hydrogen sulfide + H(+) = L-cysteine + phosphate
- N-acetyl-S-(2-succino)cysteine monooxygenase (EC 1.14.13.-), 1 protein: N-acetyl-S-(2-succino)-L-cysteine + NADH + O2 + H(+) = N-acetyl-L-cysteine + oxaloacetate + NAD(+) + H2O
- S-(2-succino)cysteine N-acetyltransferase (EC 2.3.1.-), 1 protein: S-(2-succino)-L-cysteine + acetyl-CoA = N-acetyl-S-(2-succino)-L-cysteine + CoA + H(+)
- N-acetylcysteine deacetylase (EC 3.5.1.-), 1 protein: N-acetyl-L-cysteine + H2O = L-cysteine + acetate

Sub-pathway: L-cysteine from L-homocysteine and L-serine
Step 1 of 2:
- Cystathionine beta-synthase (EC 4.2.1.22), 10 proteins: L-homocysteine + L-serine = L,L-cystathionine + H2O
- Cystathionine beta-synthase cbs-1 (EC 4.2.1.22), 1 protein: L-homocysteine + L-serine = L,L-cystathionine + H2O
- Putative cystathionine beta-synthase cbs-2 (EC 4.2.1.22), 1 protein: L-homocysteine + L-serine = L,L-cystathionine + H2O
Step 2 of 2:
- Cystathionine gamma-lyase (EC 4.4.1.1, 4.4.1.2), 6 proteins: L,L-cystathionine + H2O = 2-oxobutanoate + L-cysteine + NH4(+); L-cysteine + H2O = hydrogen sulfide + pyruvate + NH4(+) + H(+); L-homocysteine + H2O = 2-oxobutanoate + hydrogen sulfide + NH4(+) + H(+); L-homoserine = 2-oxobutanoate + NH4(+); L-selenocystathionine + H2O = L-selenocysteine + 2-oxobutanoate + NH4(+)
- Cystathionine gamma-lyase (EC 4.4.1.1), 2 proteins: L,L-cystathionine + H2O = 2-oxobutanoate + L-cysteine + NH4(+)
- Putative cystathionine gamma-lyase 2 (EC 4.4.1.1), 1 protein: L,L-cystathionine + H2O = 2-oxobutanoate + L-cysteine + NH4(+)
- Putative cystathionine gamma-lyase (EC 4.4.1.1), 1 protein: L,L-cystathionine + H2O = 2-oxobutanoate + L-cysteine + NH4(+)

Sub-pathway: L-cysteine from L-serine
Step 1 of 2:
- Serine acetyltransferase (EC 2.3.1.30), 26 proteins: L-serine + acetyl-CoA = O-acetyl-L-serine + CoA
- Serine O-succinyltransferase (EC 2.3.1.-), 14 proteins: succinyl-CoA + L-serine = O-succinyl-L-serine + CoA
- Serine O-succinyltransferase (EC 2.3.1.-, 2.3.1.46), 4 proteins: succinyl-CoA + L-serine = O-succinyl-L-serine + CoA; L-homoserine + succinyl-CoA = O-succinyl-L-homoserine + CoA
- Serine acetyltransferase 1, chloroplastic (EC 2.3.1.30), 1 protein: L-serine + acetyl-CoA = O-acetyl-L-serine + CoA
- Serine acetyltransferase 2 (EC 2.3.1.30), 1 protein: L-serine + acetyl-CoA = O-acetyl-L-serine + CoA
- Serine acetyltransferase 3, mitochondrial (EC 2.3.1.30), 1 protein: L-serine + acetyl-CoA = O-acetyl-L-serine + CoA
- Serine acetyltransferase 4 (EC 2.3.1.30), 1 protein: L-serine + acetyl-CoA = O-acetyl-L-serine + CoA
- Serine acetyltransferase 5 (EC 2.3.1.30), 1 protein: L-serine + acetyl-CoA = O-acetyl-L-serine + CoA
- Serine O-acetyltransferase (EC 2.3.1.30), 1 protein: L-serine + acetyl-CoA = O-acetyl-L-serine + CoA
- Serine acetyltransferase, plasmid (EC 2.3.1.30), 1 protein: L-serine + acetyl-CoA = O-acetyl-L-serine + CoA
- Probable serine acetyltransferase 1 (EC 2.3.1.30), 1 protein: L-serine + acetyl-CoA = O-acetyl-L-serine + CoA
- Probable serine acetyltransferase 2 (EC 2.3.1.30), 1 protein: L-serine + acetyl-CoA = O-acetyl-L-serine + CoA
- Probable serine acetyltransferase 3 (EC 2.3.1.30), 1 protein: L-serine + acetyl-CoA = O-acetyl-L-serine + CoA
- Probable serine acetyltransferase 4 (EC 2.3.1.30), 1 protein: L-serine + acetyl-CoA = O-acetyl-L-serine + CoA
- Probable serine acetyltransferase 5 (EC 2.3.1.30), 1 protein: L-serine + acetyl-CoA = O-acetyl-L-serine + CoA
- Putative serine acetyltransferase (EC 2.3.1.30), 1 protein: L-serine + acetyl-CoA = O-acetyl-L-serine + CoA
- Serine O-acetyltransferase (EC 2.3.1.30, 2.3.1.31), 1 protein: L-serine + acetyl-CoA = O-acetyl-L-serine + CoA; L-homoserine + acetyl-CoA = O-acetyl-L-homoserine + CoA
- Probable serine acetyltransferase (EC 2.3.1.30), 1 protein: L-serine + acetyl-CoA = O-acetyl-L-serine + CoA
- ADP-dependent L-serine kinase SerK (EC 2.7.1.226), 1 protein: L-serine + ADP = O-phospho-L-serine + AMP + H(+)
Step 2 of 2:
- Cysteine synthase (EC 2.5.1.47), 32 proteins: O-acetyl-L-serine + hydrogen sulfide = L-cysteine + acetate
- Cysteine synthase B (EC 2.5.1.47), 5 proteins: O-acetyl-L-serine + hydrogen sulfide = L-cysteine + acetate
- O-acetylserine sulfhydrylase (EC 2.5.1.47), 4 proteins: O-acetyl-L-serine + hydrogen sulfide = L-cysteine + acetate
- Cysteine synthase, chloroplastic/chromoplastic (EC 2.5.1.47), 4 proteins: O-acetyl-L-serine + hydrogen sulfide = L-cysteine + acetate
- Cysteine synthase A (EC 2.5.1.47), 3 proteins: O-acetyl-L-serine + hydrogen sulfide = L-cysteine + acetate
- Cysteine synthase 1 (EC 2.5.1.-, 2.5.1.47), 3 proteins: O-succinyl-L-serine + hydrogen sulfide = L-cysteine + succinate; O-acetyl-L-serine + hydrogen sulfide = L-cysteine + acetate
- Cysteine synthase 1 (EC 2.5.1.47), 2 proteins: O-acetyl-L-serine + hydrogen sulfide = L-cysteine + acetate
- Cysteine synthase 3 (EC 2.5.1.47), 1 protein: O-acetyl-L-serine + hydrogen sulfide = L-cysteine + acetate
- Bifunctional L-3-cyanoalanine synthase/cysteine synthase D1 (EC 2.5.1.47, 4.4.1.9), 1 protein: O-acetyl-L-serine + hydrogen sulfide = L-cysteine + acetate; hydrogen cyanide + L-cysteine = 3-cyano-L-alanine + hydrogen sulfide + H(+)
- Bifunctional L-3-cyanoalanine synthase/cysteine synthase D2 (EC 2.5.1.47, 4.4.1.9), 1 protein: O-acetyl-L-serine + hydrogen sulfide = L-cysteine + acetate; hydrogen cyanide + L-cysteine = 3-cyano-L-alanine + hydrogen sulfide + H(+)
- Bifunctional cystathionine gamma-lyase/cysteine synthase (EC 2.5.1.47, 4.4.1.1), 1 protein: L,L-cystathionine + H2O = 2-oxobutanoate + L-cysteine + NH4(+); O-acetyl-L-serine + hydrogen sulfide = L-cysteine + acetate
- Cysteine synthase, mitochondrial (EC 2.5.1.47), 1 protein: O-acetyl-L-serine + hydrogen sulfide = L-cysteine + acetate
- Homocysteine/cysteine synthase (EC 2.5.1.47, 2.5.1.49), 1 protein: O-acetyl-L-homoserine + methanethiol = L-methionine + acetate + H(+); O-acetyl-L-homoserine + hydrogen sulfide = L-homocysteine + acetate; O-acetyl-L-serine + hydrogen sulfide = L-cysteine + acetate
- Probable cysteine synthase (EC 2.5.1.47), 1 protein: O-acetyl-L-serine + hydrogen sulfide = L-cysteine + acetate
- Cysteine synthase A (EC 2.5.1.47, 4.5.1.5), 1 protein: O-acetyl-L-serine + hydrogen sulfide = L-cysteine + acetate; 3-chloro-L-alanine + thioglycolate = S-carboxymethyl-L-cysteine + chloride + H(+)
- Cysteine synthase (EC 2.5.1.47, 2.5.1.51, 4.2.1.50, 2.5.1.52), 1 protein: O-acetyl-L-serine + hydrogen sulfide = L-cysteine + acetate; pyrazole + O-acetyl-L-serine = 3-(pyrazol-1-yl)-L-alanine + acetate + H(+); pyrazole + L-serine = 3-(pyrazol-1-yl)-L-alanine + H2O; 3,4-dihydroxypyridine + O-acetyl-L-serine = 3-(3,4-dihydroxypyridin-1-yl)-L-alanine + acetate + H(+)
- Protein CysO (EC 4.2.1.22, 2.5.1.47, 2.5.1.65), 1 protein: O-acetyl-L-serine + hydrogen sulfide = L-cysteine + acetate; O-phospho-L-serine + hydrogen sulfide + H(+) = L-cysteine + phosphate; L-homocysteine + L-serine = L,L-cystathionine + H2O

Pathway: L-cysteine biosynthesis (amino-acid biosynthesis).
